Pathway figure: Notch3 signalling and vascular remodelling in pulmonary arterial hypertension
Paper: Notch3 signalling and vascular remodelling in pulmonary arterial hypertension. Hannah E. Morris, et al. Clin Sci (Lond). 2019 Dec;133(24):2481-2498. PMC6928565, F1
Text mining of the figure suggests these Homo sapiens genes: JAG1, JAG2, ADAM10, ADAM17, RBPJ, HEY

Caption: In the canonical Notch pathway, a ligand physically interacts with and binds to the NECD on an adjacent cell. This induces cleavage events by two sheddases, ADAM10 and γ-secretase, allowing cleaved NICD to translocate to the nucleus. In the nucleus, the NICD binds to recombining binding protein suppressor of hairless (RBP-Jκ) and recruits co-activators including Mastermind-like (MAML), which stabilises the interaction between the NICD and RBP-Jκ. This complex promotes transcription of Notch target HES and HEY genes. These transcription factors then affect expression of many more genes involved in processes such as cell cycle progression, survival, and cellular phenotype. Non-canonical Notch signalling pathways are also indicated.
